An enzyme

Reaction
- (3Z)-phytochromobilin + 2 oxidized ferredoxin = biliverdin IXalpha + 2 reduced ferredoxin

Reactions in KEGG
- (3Z)-Phytochromobilin + 2 Oxidized ferredoxin <=> Biliverdin + 2 Reduced ferredoxin (R03678)

Substrates
- (3Z)-phytochromobilin; oxidized ferredoxin

Products
- biliverdin IXalpha; reduced ferredoxin

Pathways
- Porphyrin metabolism (map00860)
- Biosynthesis of secondary metabolites (map01110)

Name of this enzyme: phytochromobilin:ferredoxin oxidoreductase
EC 1.3.7.4
Class: Oxidoreductases > Acting on the CH-CH group of donors > With an iron-sulfur protein as acceptor
Systematic name: (3Z)-phytochromobilin:ferredoxin oxidoreductase
Also called: HY2; PPhi B synthase; phytochromobilin synthase

Comment
- Catalyses the two-electron reduction of biliverdin IXalpha. Can use [2Fe-2S] ferredoxins from a number of sources as acceptor but not the [4Fe-4S] ferredoxin from Clostridium pasteurianum. The isomerization of (3Z)-phytochromobilin to (3E)-phytochromobilin is thought to occur prior to covalent attachment to apophytochrome in the plant cell cytoplasm. Flavodoxins can be used instead of ferredoxin.

Orthologs
- phytochromobilin:ferredoxin oxidoreductase (HY2, K08101): Arabidopsis HY2

History
- EC 1.3.7.4 created 2002

References
- Frankenberg N et al. Functional genomic analysis of the HY2 family of ferredoxin-dependent bilin reductases from oxygenic photosynthetic organisms. Plant Cell 13:965-78 (2001) PMID:11283349
- McDowell MT and Lagarias JC. Purification and biochemical properties of phytochromobilin synthase from etiolated oat seedlings. Plant Physiol 126:1546-54 (2001) PMID:11500553
- Terry MJ et al. Biosynthesis of the plant photoreceptor phytochrome. Arch Biochem Biophys 306:1-15 (1993) PMID:8215388
